Type: protein
Organism: Homo sapiens

Targets:
1. [this protein] down-regulates Proliferation (phenotype) (indirect). PMID 15705594
2. [this protein] represses the expression of SPRY4 by transcriptional regulation (indirect). PMID 15705594

Regulator: FZD9
Identifier: O00144
Protein name: Frizzled-9